Text mining of the figure suggests these Homo sapiens genes: ACSM3

Caption: Biosynthesis pathway of sakuranetin in rice []. Abbreviations: SAM, S-adenosyl-l-methionine; SAH, S-adenosyl-l-homocysteine.
Paper: Rice Secondary Metabolites: Structures, Roles, Biosynthesis, and Metabolic Regulation. Weixuan Wang, et al. Molecules. 2018 Dec;23(12):3098. PMC6320963, Figure 11
Pathway figure: Biosynthesis pathway of sakuranetin in rice []
